Pathway figure: Bidirectional pathogenic loop between ferroptosis and epilepsy
Paper: Ferroptosis and epilepsy: bidirectional pathogenic links and therapeutic implications. Jing Xu, et al. Front Neurol. 2025;16(NA). PMC12344419, F4

Caption: Bidirectional pathogenic loop between ferroptosis and epilepsy. This schematic illustrates the self-reinforcing cycle linking ferroptosis and epilepsy through two interconnected axes: I. Epilepsy. Ferroptosis Pathway (Red Arrows) Seizure activity triggers glutamate excitotoxicity, inhibiting the cystine/glutamate antiporter (System Xc-). This depletes glutathione (GSH), inactivating GPX4 and enabling iron-dependent lipid peroxidation. Subsequent membrane rupture and neuronal death further potentiate epileptogenesis. II. Ferroptosis Epilepsy Pathway (Blue Arrows) Iron overload (e.g., post-hemorrhagic or metabolic) generates hydroxyl radicals (OH) via Fenton reactions. Reactive oxygen species (ROS) hyperexcite neurons through Nav channel dysregulation and mitochondrial dysfunction, establishing hyper-synchronous networks that lower seizure thresholds. Therapeutic Intervention Points (Yellow Stars): (1) Iron chelators (e.g., DFO): Block Fe2−-mediated ROS production. (2) GPX4 activators (e.g., Selenium): Restore lipid peroxide detoxification. (3) Radical-trapping antioxidants (e.g. Fer-1): Terminate lipid peroxidation chain reactions. The vicious cycle highlights ferroptosis as both cause and consequence of epilepsy, providing mechanistic targets for clinical intervention
